A drug group

Class:
* Cardiovascular agent
* DG01506  Arginine vasopressin receptor 2 (AVPR2) antagonist

Name of this drug group: Tolvaptan
KEGG drug group DG03074

Members:
* D01213  Tolvaptan (JP19/USAN/INN)  <JP/US>
* D11659  Tolvaptan sodium phosphate (JAN)  <JP>

Comment:
* ATC code: C03XA01
